MAPK_large_19june2013 (GINsim logical model, repository VU-CSP/CANB8347-general) (part 1 of 2)

Logical model representing MAPK cascades activation following EGFR, FGFR3, TGFBR and DNA damage stimuli.
Proliferation, Apoptosis and Growth arrest outputs (in blue) provide a readout of the contributions of the three main MAPK pathways (ERK, p38, JNK) to cell fate decision.
Input signals are emphasised in pink, whereas the reference MAPK are emphasised in lila.


Species
- p70: levels 0-1. RPS6KB1 = ribosomal protein S6 kinase, 70kDa, polypeptide 1 RPS6KB2 = ribosomal protein S6 kinase, 70kDa, polypeptide 2  VARIABLE: p70 (any isoform) phosphorylation level  PDK1 is a PI3K target, leading to activation of p70 (through phosphorylation) and subsequent cell growth. PMID:12040186  p70 activation requires both ERK cascade and PI3K/AKT cascade, at least in some cell types. PMID:11940578, PMID:10601235, PMID:11431469
- TGFBR_stimulus: levels 0-1; fixed. Model input  VARIABLE: any stimulus able to induce TGFBR activation
- EGFR_stimulus: levels 0-1; fixed. Model input  VARIABLE: any stimulus able to induce EGFR activation
- DNA_damage: levels 0-1; fixed. Model input  VARIABLE: DNA damaging agents/therapies action  ATM autophosphorylates itself at serine 1981 in response to DNA damage and some other cellular stresses. PMID:18235226
- MEK1_2: levels 0-1. MAP2K1 = mitogen-activated protein kinase kinase 1 MAP2K2 = mitogen-activated protein kinase kinase 2  VARIABLE: MEK (any isoform) phosphorylation level  Once activated, Raf family members are capable of initiating the phosphorylation cascade, whereby Raf activates MEK, and MEK in turn activates ERK. PMID:17496910  MEK is continuously dephosphorylated by PP2A (PPP2CA), whose activity is stimulated by p38: p38 activity increases the physical association between PP2A and MEK/ERK complex. AP-1 mediated gene expression inhibits ERK phosphorylation. PMID:18039929
- GADD45: levels 0-1. GADD45A = growth arrest and DNA-damage-inducible, alpha GADD45B = growth arrest and DNA-damage-inducible, beta GADD45G = growth arrest and DNA-damage-inducible, gamma  VARIABLE: GADD45 gene (any isoform) expression level  The GADD45 gene is inducible by various environmental stresses. Smad-dependent gene expression can provoke p38 activation in response to TGFbeta. GADD45beta was identified as the TGFbeta-inducible gene whose expression activates the p38 pathway. Expression of GADD45 genes in mammalian cells strongly activates co-expressed MTK1, as well as p38 and JNK, the MAPKs downstream of
- GRB2: levels 0-1. GRB2 = growth factor receptor-bound protein 2  VARIABLE: GRB2 recruitment by activated RTKs  Grb2 is an adaptor protein, normally present in cytosol. It is recruited to the plasma membrane by activated RTKs. Sos is recruited from the cytosol to the plasma membrane as a result of its constitutive interaction with Grb2. It is in an autoinhibited state. PMID:17496910  The signaling pathways activated by FGFRs substantially overlap with those activated by EGFRs. Grb2 molecules recruit the nucleotide exchange factor SOS, leading to the activation of the Ras-MAPK signaling cascade. Grb2 recruits the
- EGFR: levels 0-1. EGFR = epidermal growth factor receptor  VARIABLE: EGFR activation level  The ubiquitin ligase Cbl interacts with EGFR directly and indirectly through Grb2, promoting ubiquitination and degradation of EGFR PMID:15567848  Spry is induced by activated ERK. It positively regulates EGFR signalling by sequestering Cbl (positive feedback in the model, from Spry to EGFR), whereas it negatively regulates FGFR signalling by sequestering Grb2 from FSR2 (negative feedback in the model, from Spry to FSR2). PMID:15173823  PKC may cause phosphorylation of EGFR, leading to a decrease in its activity. PMID:63
- ERK: levels 0-1. MAPK1 = mitogen-activated protein kinase 1 MAPK3 = mitogen-activated protein kinase 3  VARIABLE: ERK (any isoform) phosphorylation level  Once activated, Raf family members are capable of initiating the phosphorylation cascade, whereby Raf activates MEK, and MEK in turn activates ERK. PMID:17496910  Spry is induced by activated ERK, through phosphorylation on Tyr55. PMID:15173823  Caspase 9 is efficiently phosphorylated on Thr125 by ERK in vitro, suggesting that it is targeted directly by ERK in vivo. This is one of the ways ERK plays its anti-apoptotic role. PMID:12792650  MSK1 and MSK2 are p
- JNK: levels 0-1. MAPK8 = mitogen-activated protein kinase 8 MAPK9 = mitogen-activated protein kinase 9 MAPK10 = mitogen-activated protein kinase 10  VARIABLE: JNK (any isoform) phosphorylation level  p38 and JNK are activated after expression of GADD45, following stress, through MTK1. Expression of GADD45 genes in mammalian cells strongly activates co-expressed MTK1, as well as p38 and JNK, the MAPKs downstream of MTK1. TAO kinases are MAP3Ks that function upstream of p38 and JNK. PMID:21614932  DUSP1 preferentially inactivates JNK and p38. PMID:19436832  JNK phosphorylates MST1 at serine 82, which leads to th
- RSK: levels 0-1. RPS6KA1 = ribosomal protein S6 kinase, 90kDa, polypeptide 1 RPS6KA2 = ribosomal protein S6 kinase, 90kDa, polypeptide 2 RPS6KA3 = ribosomal protein S6 kinase, 90kDa, polypeptide 3 RPS6KA6 = ribosomal protein S6 kinase, 90kDa, polypeptide 6  VARIABLE: RSK (any isoform) phosphorylation level  RSK2 is a well known ERK substrate in the cytoplasm and has been shown to undergo autophosphorylation after ERK phosphorylation. PMID:15239952  Phosphorylation by both ERKs and their downstream RSKs can stabilise the c-Fos protein for several hours. The combination of these phosphorylations allows c-Fos sus
- SMAD: levels 0-1. SMAD2 = SMAD family member 2 SMAD3 = SMAD family member 3 SMAD4 = SMAD family member 4  VARIABLE: SMAD gene (any isoform) expression level  Smad-dependent gene expression can provoke p38 activation in response to TGFbeta. GADD45beta was identified as the TGFbeta-inducible gene whose expression activates the p38 pathway. PMID:21614932
- SPRY: levels 0-1. SPRY2 = sprouty homolog 2 (Drosophila)  VARIABLE: SPRY2 phosphorylation level  Spry is induced by activated ERK, through phosphorylation on Tyr55. It positively regulates EGFR signalling by sequestering Cbl, whereas it negatively regulates FGFR signalling by sequestering Grb2 from FSR2. PMID:15173823
- MYC: levels 0-1. MYC = v-myc myelocytomatosis viral oncogene homolog (avian)  VARIABLE: MYC activation level (implies gene expression)  Modelling hypotheses: MSK determines MYC gene expression, so it is always needed for MYC activation; MAX activates MYC protein; AKT inhibits GSK3B, which in turn inactivates MYC protein  Translocation of ERK into the nucleus activates the mitogen activated and stress-activated protein kinase 1 (MSK1), a histone H3 kinase that can relax chromatin, thus making it more transcriptionally accessible. This alteration in the chromatin state induces MYC, a gene that encodes the c-Myc
- ATM: levels 0-1. ATM = ataxia telangiectasia mutated  VARIABLE: ATM phosphorylation level  ATM autophosphorylates itself at serine 1981 in response to DNA damage and some other cellular stresses. PMID:18235226  Ataxia telangiectasia mutated (ATM) is activated in response to DNA damage and directly phosphorylates TAOK. PMID:18855897  ATM phosphorylates p53 at ser15 and stabilize it. PMID:15140942
- ELK1: levels 0-1. ELK1 = ELK1, member of ETS oncogene family  VARIABLE: ELK1 phosphorylation level  The rapid and efficient phosphorylation of Elk1 by ERKs is enabled by a direct interaction between the two proteins. PMID:16393692  ELK1 is a nuclear p38 target. PMID:20506250  ELK1 is a nuclear JNK target. ELK1 induces c-fos expression. PMID:11274345
- JUN: levels 0-1. JUN = jun proto-oncogene  VARIABLE: JUN phosphorylation level  AP-1 is a heterodimer comprised of bZIP transcription factors, typically c-Jun and JunD, along with members of the fos (usually c-Fos) and ATF (usually ATF2) families. All bZIP transcription factors contain leucine zippers that enable homo- and heterodimerisation, and AP-1 components are organised into Jun-Jun, Jun-Fos, or Jun-ATF dimers. JNK can phosphorylate the c-Jun trans-activating domain at Ser63 and Ser73. JNKs, but not the ERKs or p38s, binds c-Jun quite strongly. PMID:11274345
- RAS: levels 0-1. HRAS = v-Ha-ras Harvey rat sarcoma viral oncogene homolog KRAS = v-Ki-ras2 Kirsten rat sarcoma viral oncogene homolog NRAS = neuroblastoma RAS viral (v-ras) oncogene homolog  VARIABLE: RAS (any isoform) phosphorylation level  Grb2 molecules recruit the nucleotide exchange factor SOS, leading to the activation of the Ras-MAPK signaling cascade. Most of the signals activating the ERK pathway are initiated through receptor-mediated activation of the small G-protein, Ras. Ras is a membrane-bound protein activated through the exchange of bound GDP to GTP. The process of activating Ras thereby requi
- TGFBR: levels 0-1. TGFBR1 = transforming growth factor, beta receptor 1 TGFBR2 = transforming growth factor, beta receptor II (70/80kDa) TGFBR3 = transforming growth factor, beta receptor III  VARIABLE: TGFBR activation level  Smad-dependent gene expression can provoke p38 activation in response to TGFbeta. PMID:21614932  TGF-beta-induced ShcA phosphorylation induces ShcA association with Grb2 and Sos, thereby initiating the well-characterised pathway linking receptor tyrosine kinases with Erk MAP kinases. PMID:17673906
- FGFR3: levels 0-1. FGFR3 = fibroblast growth factor receptor 3  VARIABLE: FGFR3 activation level  Grb2, bound to Cbl, does not interact directly with FGFR but, rather, binds to tyrosine-phosphorylated FRS2, promoting ubiquitination and degradation of FRS2 and FGFR PMID:15567848  FGF stimulation leads to phosphorylation of Shp2 on a tyrosine residue that forms a complex with an additional molecule of Grb2. Grb2/Sos complexes are thus recruited directly and indirectly via Shp2 upon tyrosine phosphorylation of FRS2a in response to growth factor stimulation. PMID:11447289  Binding of FGF to FGFR leads to tyrosine ph
- PI3K: levels 0-1. PIK3CA = phosphoinositide-3-kinase, catalytic, alpha polypeptide  VARIABLE: PI3K activation level  Grb2 recruits the docking protein Gab1, which is tyrosine phosphorylated by FGFR, leading to recruitment and activation of the PI3K-Akt cell survival pathway. EGF stimulates a cell survival pathway mediated by phosphoinositide 3-kinase (PI3K) and the protein kinase Akt by an indirect mechanism in which tyrosine phosphorylation of the docking protein Gab1 or ErbB3 by EGFR leads to recruitment and activation of PI3K. PMID:15567848  Recruitment and activation of PI 3-kinase by Gab1 results in a posi
- TAK1: levels 0-1. MAP3K7 = mitogen-activated protein kinase kinase kinase 7  VARIABLE: TAK1 phosphorylation level  Activated TGFBR1/TGFBR2 complex attracts the TAB2/TAB3 proteins which promote activation of TAK1 (by phosphorylation), leading to activation of p38 and JNK. PMID:20060931
- FRS2: levels 0-1. FRS2 = fibroblast growth factor receptor substrate 2  VARIABLE: FRS2 phosphorylation level  FGF stimulation leads to phosphorylation of Shp2 on a tyrosine residue that forms a complex with an additional molecule of Grb2. Grb2/Sos complexes are thus recruited directly and indirectly via Shp2 upon tyrosine phosphorylation of FRS2a in response to growth factor stimulation. PMID:11447289  Spry is induced by activated ERK. It positively regulates EGFR signalling by sequestering Cbl (positive feedback in the model, from Spry to EGFR), whereas it negatively regulates FGFR signalling by sequestering G
- PTEN: levels 0-1. PTEN = phosphatase and tensin homolog  VARIABLE: PTEN protein expression level  p53 induces transcription of the PTEN gene and elevates cellular levels of the PTEN protein, which in turn inhibits activation of Akt. PMID:12217521
- p53: levels 0-1. TP53 = tumor protein p53  VARIABLE: p53 phosphorylation level  ATM phosphorylates p53 at ser15 and stabilize it. PMID:15140942  Activated p38 phosphorylates p53 at several residues, including Ser33, and thereby increases the transcriptional activity of p53. Activated p53 then induces apoptosis in cells that have suffered extensive DNA damage. When the intensity of the damage is moderate, however, the cell can repair the damage and escape apoptotic cell death by down-regulating p38-p53 signaling. Under these conditions, p53-induced Wip1 phosphatase interacts with activated p38 and selectively d
- MSK: levels 0-1. RPS6KA4 = ribosomal protein S6 kinase, 90kDa, polypeptide 4 RPS6KA5 = ribosomal protein S6 kinase, 90kDa, polypeptide 5  VARIABLE: MSK (any isoform) phosphorylation level  MSK1 and MSK2 are potently activated (by phosphorylation) in vivo by ERK1/2 and p38 but not JNK. MSK1 mediates the mitogen-stimulated phoshphorylation of CREB. PMID:15187187  Translocation of ERK into the nucleus activates the mitogen activated and stress-activated protein kinase 1 (MSK1), a histone H3 kinase that can relax chromatin, thus making it more transcriptionally accessible. This alteration in the chromatin state in
- RAF: levels 0-1. RAF1 = v-raf-1 murine leukemia viral oncogene homolog 1 BRAF = v-raf murine sarcoma viral oncogene homolog B1 ARAF = v-raf murine sarcoma 3611 viral oncogene homolog  VARIABLE: RAF (any isoform) phosphorylation  Once activated, Raf family members are capable of initiating the phosphorylation cascade, whereby Raf activates MEK, and MEK in turn activates ERK. PMID:17496910  PKCalpha directly phosphorylates and activates Raf-1. PMID:8321321  Activated Ras recruits cytoplasmic Raf (MAPKKK) for activation. There are three mammalian serine/threonine Raf kinases: A-Raf, B-Raf, and Raf-1 (also known a
- p14: levels 0-1. CDKN2A = cyclin-dependent kinase inhibitor 2A (melanoma, p16, inhibits CDK4)  VARIABLE: p14 activation level  MYC inhibits p16, whereas it activates p14. The MDM2 gene is transcriptionally inhibited by p14. PMID:17158541
- ATF2: levels 0-1. ATF2 = activating transcription factor 2  VARIABLE: ATF2 phosphorylation level  AP-1 is a heterodimer comprised of bZIP transcription factors, typically c-Jun and JunD, along with members of the fos (usually c-Fos) and ATF (usually ATF2) families. All bZIP transcription factors contain leucine zippers that enable homo- and heterodimerisation, and AP-1 components are organised into Jun-Jun, Jun-Fos, or Jun-ATF dimers. JNK and p38 can both phosphorylate ATF2 at Thr69 and Ser71. PMID:11274345
- FOXO3: levels 0-1. FOXO3 = forkhead box O3  VARIABLE: FOXO3 phosphorylation level  JNK phosphorylates MST1 at serine 82, which leads to the enhancement of MST1 activation. The activation of MST1 phosphorylates FOXO3 at serine 207 and promotes cell death. PMID:20028971  FOXO3a promotes apoptosis through activation of PUMA. PMID:20978166  Phosphorylation of FOXO3 by Akt creates a binding site for the 14-3-3 family of proteins. The complex of FOXO3 and 14-3-3 is retained in the cytosol, blocking transcription of genes normally stimulated by FOXO3. PMID:12040186
- MAX: levels 0-1. MAX = MYC associated factor X  VARIABLE: MAX phosphorylation level  MAX interacts with the transcription factor c-Myc, enabling c-Myc to trans-activate at least a subset of its target genes. MAX is phosphorylated (and activated) by p38, through complex formation. PMID:11274345
- MAP3K1_3: levels 0-1. MAP3K1 = mitogen-activated protein kinase kinase kinase 1 MAP3K2 = mitogen-activated protein kinase kinase kinase 2 MAP3K3 = mitogen-activated protein kinase kinase kinase 3  VARIABLE: MAP3K1/2/3 (any isoform) phosphorylation level  The GTP-dependent coupling of MEKK1 to Ras indicates that MEKK1 may be an effector for those agonists that recruit JNK through Ras-dependent mechanisms. MEKK1 selectively activates the endogenous JNK pathway. MEKK1 can activate MEK4 and MEK7 in vivo. MEKK2 and MEKK3 can activate JNK, p38 and ERK pathways. PMID:11274345
- SOS: levels 0-1. SOS1 = son of sevenless homolog 1 (Drosophila) SOS2 = son of sevenless homolog 2 (Drosophila)  VARIABLE: SOS (any isoform) recruitment by GRB2  Sos is recruited from the cytosol to the plasma membrane as a result of its constitutive interaction with Grb2. It is in an autoinhibited state. PMID:17496910  The signaling pathways activated by FGFRs substantially overlap with those activated by EGFRs. Grb2 molecules bound to FRS2 recruit the nucleotide exchange factor SOS, leading to the activation of the Ras-MAPK signaling cascade. The process of activating Ras requires the recruitment of proteins
- CREB: levels 0-1. CREB1 = cAMP responsive element binding protein 1  VARIABLE: CREB phosphorylation level  MSK1 mediates the mitogen-stimulated phoshphorylation of CREB. PMID:15187187  DUSP1, FOS and BCL2 are CREB target genes. PMID:19815709
- FOS: levels 0-1. FOS = FBJ murine osteosarcoma viral oncogene homolog  VARIABLE: FOS phosphorylation level  Further observations: ELK1 or CREB are supposed to induce FOS gene expression, ERK or RSK are supposed to activate it  AP-1 is a heterodimer comprised of bZIP transcription factors, typically c-Jun and JunD, along with members of the fos (usually c-Fos) and ATF (usually ATF2) families. All bZIP transcription factors contain leucine zippers that enable homo- and heterodimerisation, and AP-1 components are organised into Jun-Jun, Jun-Fos, or Jun-ATF dimers. ELK1 induces c-fos expression. PMID:11274345  FOS